Organism: Xanthomonas campestris pv. campestris (strain B100)

Sub-pathway: formate from formaldehyde (glutathione route)
Step 1 of 3: Glutathione-dependent formaldehyde-activating enzyme, gene gfa (xcc-b100_0811), UniProt B0RNW7, EC 4.4.1.22
  S-(hydroxymethyl)glutathione = glutathione + formaldehyde [RHEA:22488]
  Cofactors: Zn(2+)
  Function: Catalyzes the condensation of formaldehyde and glutathione to S-hydroxymethylglutathione.
  Evidence for the pathway: by sequence model

Pathway: formaldehyde degradation (one-carbon metabolism) in Xanthomonas campestris pv. campestris (strain B100).
